A drug

Properties
Formula: C26H31ClN6O2
Exact mass: 494.2197
Mol weight: 495.01

Efficacy
Antineoplastic, Receptor tyrosine kinase inhibitor

Targets
EGFR

Pathways of the targets
MAPK signaling pathway (hsa04010)
ErbB signaling pathway (hsa04012)
Pathways in cancer (hsa05200)

Class
Antineoplastic
DG01918  Tyrosine kinase inhibitor
DG01917  Receptor tyrosine kinase inhibitor

This drug is Nazartinib (USAN/INN).
KEGG drug D11430

Classification
Drug groups > Antineoplastic > DG01918  Tyrosine kinase inhibitor > DG01917  Receptor tyrosine kinase inhibitor > DG03015  Nazartinib
Target-based classification of drugs > Protein kinases > Receptor tyrosine kinases (RTK) > EGFR family > EGFR

Comment
Chemical structure group: DG03015

Cross-references
CAS: 1508250-71-2
PubChem: 384585407
